Organism: Lactococcus lactis subsp. cremoris MG1363
Source: CollecTF

Repressed targets (7):
- llmg_0362: site ATTTTTCTGACAATT at NC_009004.1:350295-350309, DNA-array expression analysis, EMSA, Motif-discovery, PMID 16040604; site ATTATTCTGAAAATT at NC_009004.1:350363-350377, DNA-array expression analysis, EMSA, Motif-discovery, PMID 16040604
- llmg_2069: site AATTATCAAAAAAAT at NC_009004.1:2053234-2053248, DNA-array expression analysis, EMSA, Motif-discovery, PMID 16040604
- llmg_0697: site AATGTTCAGAAAATT at NC_009004.1:683432-683446, DNA-array expression analysis, DNAse footprinting, EMSA, Motif-discovery, PMID 16040604
- llmg_0635: site TATTTTCTGAAAATT at NC_009004.1:628195-628209, DNA-array expression analysis, DNAse footprinting, Motif-discovery, PMID 16040604; site AATTTTCGGAATAAA at NC_009004.1:628213-628227, DNA-array expression analysis, DNAse footprinting, Motif-discovery, PMID 16040604; site TATTTTCTAAAAAAA at NC_009004.1:628171-628185, DNA-array expression analysis, DNAse footprinting, Motif-discovery, PMID 16040604
- llmg_0565: site AATTATCAGAAAATT at NC_009004.1:557846-557860, DNA-array expression analysis, DNAse footprinting, Motif-discovery, PMID 16040604
- llmg_0118: site AATTGTCTGACAATT at NC_009004.1:111365-111379, Beta-gal reporter assay, DNA-array expression analysis, DNAse footprinting, EMSA, Motif-discovery, PMID 16040604; site ATTCGTCAGTAAATT at NC_009004.1:111297-111311, Beta-gal reporter assay, DNA-array expression analysis, DNAse footprinting, EMSA, Motif-discovery, PMID 16040604; site TTTTTTCAAAAAAAT at NC_009004.1:111320-111334, Beta-gal reporter assay, DNA-array expression analysis, DNAse footprinting, EMSA, Motif-discovery, PMID 16040604
- llmg_0372: site AATTTCCAGACAATT at NC_009004.1:363643-363657, Beta-gal reporter assay, DNA-array expression analysis, EMSA, Motif-discovery, PMID 16040604

Regulon: CodY regulon
Regulator gene: A2RHP2
